Pathway figure: SHH pathways in tumorigenesis and their types (canonical and non-canonical)
Paper: Sonic hedgehog signalling pathway in CNS tumours: its role and therapeutic implications. Andrew Awuah Wireko, et al. Mol Brain. 2024;17(NA). PMC11580395, F1
Possible Homo sapiens genes, matched automatically to the figure's text: SMO, SHH, CDON, BOC, CTD, SUFU, CCNB1, GLI2, GLI3

Caption: The SHH pathways in tumorigenesis and their types (canonical and non-canonical). Image was created with https://www.Biorender.com. CNS; Central Nervous System, CDON; Cell Adhesion Associated Oncogene Regulated; BOC; Butoxycarbonyl, GAS; Growth Arrest Specific, PTCH; Patched, SMO; Smoothened, SUFU; Suppressor of Fused; PKA; Protein Kinase A, CTD; C-Terminal Domain, CCNB; Cyclin B, GTPase; Guanosine Triphosphate, SHH; Sonic Hedgehog, RAS; Reticular Activating System, RAF; Rapidly Accelerated Fibrosarcoma, MEK; Mitogen-Activated Protein, ERK; Extracellular-Signal-Regulated kinase, PI3K; Phosphatidylinositol-3 Kinase, AKT; Protein Kinase B, mTOR; Mammalian Target of Rapamycin, TGF-β; Transforming Growth Factor Beta
